Lipid IV(A) biosynthesis in Geobacter sulfurreducens (strain ATCC 51573 / DSM 12127 / PCA)

Class: Glycolipid biosynthesis

Sub-pathway: lipid IV(A) from (3R)-3-hydroxytetradecanoyl-[acyl-carrier-protein] and UDP-N-acetyl-alpha-D-glucosamine
Step 6 of 6: Tetraacyldisaccharide 4'-kinase, gene lpxK (GSU2258), UniProt Q74AU2, EC 2.7.1.130
  a lipid A disaccharide + ATP = a lipid IVA + ADP + H(+) [RHEA:67840]
  Evidence for the pathway: by sequence model
